SBML model, repository COVID-19-Causal-Reasoning/CovidPathways: JNK_pathway_stable


Species
- JNK_complex_Cytoplasm: symbol csa1; levels 0-1
- MLK1/2/3_complex: symbol csa2; levels 0-1
- AP-1_complex: symbol csa4; levels 0-1
- SARS-CoV-1 proteins_complex: symbol csa5; levels 0-1; fixed
- MEKK1/4_complex: symbol csa3; levels 0-1
- JNK_complex_Cytoplasm: symbol csa12; levels 0-1; fixed
- MAP2K4_phosphorylated: symbol sa4; levels 0-1; GeneID 6416
- MAP2K7_phosphorylated: symbol sa5; levels 0-1; GeneID 5609
- BCL2_phosphorylated: symbol sa12; levels 0-1; GeneID 596
- Innate Immunity_phenotype: symbol sa16; levels 0-1; GO:0045087
- Apoptosis_phenotype: symbol sa17; levels 0-1; GO:0006915
- Autophagy_phenotype: symbol sa18; levels 0-1; GO:0006914
- ATF2_phosphorylated: symbol sa33; levels 0-1; GeneID 1386
- TP53_phosphorylated: symbol sa34; levels 0-1; GeneID 7157
- TP53 signalling_phenotype: symbol sa36; levels 0-1; GO:0072331
- 3b: symbol sa75; levels 0-1; fixed
- 7a: symbol sa76; levels 0-1; fixed
- 3a: symbol sa77; levels 0-1; fixed
- S: symbol sa78; levels 0-1; fixed

Logical rules
- JNK_complex_Cytoplasm (csa1): level 1 if (sa4 = 1 or sa5 = 1 or sa76 = 1 or sa77 = 1) and csa12 = 1 or csa12 = 1 and sa78 = 1; otherwise 0
   inputs: JNK_complex_Cytoplasm (csa12) (activates), MAP2K4_phosphorylated (activates), MAP2K7_phosphorylated (activates), 7a (activates), 3a (activates), S (activates)
   PMID 17141229, PMID 17267381
   Vero E6 cell Vero E6 cells
- MLK1/2/3_complex: level 1 if csa5 = 1; otherwise 0
   inputs: SARS-CoV-1 proteins_complex (activates)
   PMID 31226023
   Vero E6 cells
- AP-1_complex: level 1 if csa1 = 1 or sa75 = 1; otherwise 0
   inputs: JNK_complex_Cytoplasm (csa1) (activates), 3b (activates)
   PMID 21561061
- MEKK1/4_complex: level 1 if csa5 = 1; otherwise 0
   inputs: SARS-CoV-1 proteins_complex (activates)
   PMID 31226023
   Vero E6 cells
- MAP2K4_phosphorylated: level 1 if csa3 = 1 or csa5 = 1; otherwise 0
   inputs: MEKK1/4_complex (activates), SARS-CoV-1 proteins_complex (activates)
   PMID 31226023
   Vero E6 cells
- MAP2K7_phosphorylated: level 1 if csa2 = 1 or csa5 = 1; otherwise 0
   inputs: MLK1/2/3_complex (activates), SARS-CoV-1 proteins_complex (activates)
   PMID 31226023
   Vero E6 cells
- BCL2_phosphorylated: level 1 if csa1 = 1; otherwise 0
   inputs: JNK_complex_Cytoplasm (csa1) (activates)
   PMID 10567572
- Innate Immunity_phenotype: level 1 if csa4 = 1; otherwise 0
   inputs: AP-1_complex (activates)
   PMID 31226023
- Apoptosis_phenotype: level 1 if sa12 = 1; otherwise 0
   inputs: BCL2_phosphorylated (activates)
   PMID 31226023
- Autophagy_phenotype: level 1 if sa12 = 1; otherwise 0
   inputs: BCL2_phosphorylated (activates)
   PMID 31226023
- ATF2_phosphorylated: level 1 if csa1 = 1; otherwise 0
   inputs: JNK_complex_Cytoplasm (csa1) (activates)
   PMID 7824938
- TP53_phosphorylated: level 1 if csa1 = 1; otherwise 0
   inputs: JNK_complex_Cytoplasm (csa1) (activates)
   PMID 9724739
- TP53 signalling_phenotype: level 1 if sa34 = 1; otherwise 0
   inputs: TP53_phosphorylated (activates)
   PMID 9724739